Zinc
Rattus, Comparative Toxicogenomics Database, MeSH D015032

Zinc results in increased expression of mRNA:
- MT1A, MT2A, MT3 (PMID 15612480)

Zinc binds to protein:
- MT3 (PMID 15130702)

Interactions in context:
- [Zinc co-treated with Selenium] inhibits the reaction [[Lead co-treated with Aluminum co-treated with Mercury co-treated with Manganese] results in increased expression of HMOX1 protein] (PMID 36220500)
- Zinc inhibits the reaction [[Lead co-treated with Aluminum co-treated with Mercury co-treated with Manganese] results in increased expression of HMOX1 protein] (PMID 36220500)
- [Zinc co-treated with Selenium] inhibits the reaction [[Lead co-treated with Aluminum co-treated with Mercury co-treated with Manganese] results in increased expression of IL6 protein] (PMID 36220500)
- Zinc inhibits the reaction [[Lead co-treated with Aluminum co-treated with Mercury co-treated with Manganese] results in increased expression of IL6 protein] (PMID 36220500)
- [Zinc co-treated with Selenium] inhibits the reaction [[Lead co-treated with Aluminum co-treated with Mercury co-treated with Manganese] results in increased expression of NFE2L2 protein] (PMID 36220500)
- Zinc inhibits the reaction [[Lead co-treated with Aluminum co-treated with Mercury co-treated with Manganese] results in increased expression of NFE2L2 protein] (PMID 36220500)
- [Zinc co-treated with Selenium] inhibits the reaction [[Lead co-treated with Aluminum co-treated with Mercury co-treated with Manganese] results in increased expression of RELA protein] (PMID 36220500)
- Zinc inhibits the reaction [[Lead co-treated with Aluminum co-treated with Mercury co-treated with Manganese] results in increased expression of RELA protein] (PMID 36220500)
- [Selenium co-treated with Zinc] inhibits the reaction [[Lead co-treated with Aluminum co-treated with Mercury co-treated with Manganese] results in decreased expression of and results in decreased activity of SOD1 protein] (PMID 36220500)
- Zinc inhibits the reaction [[Lead co-treated with Aluminum co-treated with Mercury co-treated with Manganese] results in decreased expression of and results in decreased activity of SOD1 protein] (PMID 36220500)
- [Zinc co-treated with Selenium] inhibits the reaction [[Lead co-treated with Aluminum co-treated with Mercury co-treated with Manganese] results in increased expression of TNF protein] (PMID 36220500)
- Zinc inhibits the reaction [[Lead co-treated with Aluminum co-treated with Mercury co-treated with Manganese] results in increased expression of TNF protein] (PMID 36220500)

Effects on cell and tissue processes:
- [Zinc co-treated with Selenium] inhibits the reaction [[Lead co-treated with Aluminum co-treated with Mercury co-treated with Manganese] results in increased positive regulation of lymphocyte migration], in Liver (PMID 36220500)
- Zinc inhibits the reaction [[Lead co-treated with Aluminum co-treated with Mercury co-treated with Manganese] results in increased positive regulation of lymphocyte migration], in Liver (PMID 36220500)
